Targeting cancer vulnerabilities with high-dose vitamin C
Targeting cancer vulnerabilities with high-dose vitamin C. Bryan Ngo, et al. Nat Rev Cancer. ;19(5):271-282. PMC6526932, F1

a | Ascorbate can be oxidized in the extracellular space by reactive oxygen species (ROS), producing ascorbate radical, which can be oxidized to dehydroascorbic acid (DHA). DHA can be taken up by cells or irreversibly converted to 2,3-l-diketoglutonate (2,3-DKG), which is degraded into oxalic acid and threonic acid, b | Pharmacological ascorbate can kill cancer cells by increasing oxidative stress via two possible mechanisms that complement each other. First, extracellular H2O2 may directly kill cancer cells by generating •OH via the Fenton reaction,,. Increased levels of labile ferric iron, Fe3+, in the tumour microenvironment can facilitate the oxidation of ascorbate, resulting in ascorbate radical, DHA and ferrous iron, Fe2+. Once Fe2+ is formed, Fe2+ may be oxidized by oxygen, producing superoxide anions, O2•−. Superoxide dismutase (SOD) catalyses the conversion of O2•− to H2O2 and O2. Fe3+ can enter the cell when bound to transferrin (Tf), which binds to the Tf receptor (TfR) and is processed and oxidized in the endosome to then contribute to the intracellular Fe2+ pool. H2O2 can enter the cell through diffusion facilitated by aquaporins. H2O2 reacts with either extracellular or intracellular labile Fe2+ to generate highly reactive hydroxyl radicals (•OH) that are harmful to cells. These reactions are further perpetuated by the recycling of Fe3+ to Fe2+ by ascorbate and ascorbate radical, generating fully oxidized vitamin C, DHA. Second, H2O2 may contribute to the increased levels of extracellular DHA by creating a more oxidative tumour microenvironment. DHA can then efficiently enter cells through glucose transporter 1 (GLUT1) and consume the intracellular reducing potential of reduced glutathione (GSH) and NADPH, resulting in increased levels of intracellular ROS,. This leads to poly(ADP-ribose) polymerase (PARP) activation, a DNA repair enzyme, thereby depleting cellular NAD+ levels, a cofactor of PARP. NAD+ is required by glyceraldehyde 3-phosphate dehydrogenase (GADPH) as a cofactor. Consequent inhibition of GAPDH activity inhibits glycolysis in cancer cells, leading to inhibition of ATP production and cell death,,. In addition, cellular ROS can also be released from cells, resulting in a positive feedback loop. Because high levels of labile Fe2+, GLUT1 overexpression and addiction to glycolysis frequently occur in many types of cancer cells, certain cancer cells may present all three of these characteristics and those populations might be more sensitive to ascorbate treatment. 1,3BPG, 1,3-bisphosphoglyceric acid; G3P, glyceraldehyde 3-phosphate; G6PD glucose-6-phosphate dehydrogenase; GSSG, glutathione disulfide; PPP, pentose phosphate pathway; SVCT, sodium-dependent vitamin C transporters.

Possible Homo sapiens genes, matched automatically to the figure's text: TF, G6PD, GAPDH
